MNXR96453: L Carnosine transport via diffusion extracellular to periplasm

Reaction: carnosine [side 1] = carnosine [side 2]
Mass and charge balanced. Transport between compartments.

The same reaction in each source database:
- BiGG CARNtex (L Carnosine transport via diffusion extracellular to periplasm): L-Carnosine [periplasm] = L-Carnosine [extracellular]
- BiGG CARNtr (Transport of Carnosine): L-Carnosine [cytosol] = L-Carnosine [extracellular]
- BiGG CARhPTtc (Transport of L-Carnosine by hPT3 or hPT4 peptide transporter.): L-Carnosine [cytosol] = L-Carnosine [lysosome]
- BiGG EX_carn_e (Exchange reaction for carnosine): L-Carnosine [model boundary] = L-Carnosine [extracellular]
- Rhea 76267: carnosine(in) = carnosine(out)
- VMH ALAHIStex: L-alanyl-L-histidine [extracellular] => L-alanyl-L-histidine [periplasm]
- VMH CARNtr: carnosine [extracellular] => carnosine [cytosol]
- VMH CARhPTtc: carnosine [lysosome] => carnosine [cytosol]
